MNXR164406: reaction in the MetaNetX namespace

Reaction: menaquinone-4 (MNXM1371049) + a reduced flavin (MNXM728238) + O2 (MNXM735438) = omega-hydroxymenaquinone-4 (MNXM147247) + an oxidized flavin (MNXM729100) + H2O (WATER)
Not balanced or not checked.
Compounds:
- menaquinone-4 (MNXM1371049; chebi:78277), C31H40O2, charge 0, SMILES CC(C)=CCC/C(C)=C/CC/C(C)=C/CC/C(C)=C/CC1=C(C)C(=O)C2=C(C=CC=C2)C1=O
- a reduced flavin (MNXM728238; chebi:62787), C12H11N4O2*, charge 0, SMILES [*]N1C2=CC(C)=C(C)C=C2NC2=C1NC(=O)NC2=O
- O2 (MNXM735438; chebi:15379), O2, charge 0, SMILES O=O
- omega-hydroxymenaquinone-4 (MNXM147247; chebi:78278), C31H40O3, charge 0, SMILES CC1=C(C/C=C(\C)CC/C=C(\C)CC/C=C(\C)CC/C=C(\C)CO)C(=O)C2=C(C=CC=C2)C1=O
- an oxidized flavin (MNXM729100; chebi:60531), C12H8N4O2*, charge -1, SMILES [*]N1C2=CC(C)=C(C)C=C2N=C2C(=O)[N-]C(=O)N=C21
- H2O (WATER; mnx:WATER), H2O, charge 0, SMILES [H]O[H]

The same reaction in each source database:
- MetaCyc RXN-19673: menaquinone-4 + a reduced [NADPH-hemoprotein reductase] + dioxygen => omega-hydroxymenaquinone-4 + an oxidized [NADPH-hemoprotein reductase] + H2O
